Curated chemical-gene interactions, Comparative Toxicogenomics Database
Organism: Homo sapiens

Interactions in context:
- [NADP co-treated with the compound] results in decreased activity of CYP1A2 protein (PMID 33728909)

Compound: binimetinib (MeSH C581313)
